Compound: Ferreirin
KEGG compound C10419
Also called: 2,3-Dihydro-5,7-dihydroxy-3-(2-hydroxy-4-methoxyphenyl)-4H-1-benzopyran-4-one

[Properties]
- Formula: C16H14O6
- Exact mass: 302.0790
- Mol weight: 302.28

[Reactions]
- 2'-Hydroxybiochanin A + NADPH + H+ <=> Ferreirin + NADP+ (R06563, EC 1.3.1.45)

[Classification]
- Lipids > PK  Polyketides > PK12 Flavonoids > PK1205 Isoflavonoids
- Phytochemical compounds > Flavonoids > Isoflavonoids > Isoflavanones

[Cross-references]
- CAS: 32898-79-6
- PubChem: 12605
- ChEBI: 5018
- LIPIDMAPS: LMPK12050501
- KNApSAcK: C00002524
- J-GLOBAL: J509.007E
